iYS1720: Transport, Inner Membrane (part 1 of 2)
Organism: Salmonella pan-reactome
325 reactions and 197 genes.

- 1,2-Diacyl-sn-glycerol (didodecanoyl, n-C12:0) [periplasm] -> 1,2-Diacyl-sn-glycerol (didodecanoyl, n-C12:0) [cytosol]. 1,2 diacylglycerol transport via flipping (periplasm to cytoplasm, n-C12:0), no gene assigned.
- 5-Dehydro-D-gluconate [periplasm] + H+ [periplasm] <-> 5-Dehydro-D-gluconate [cytosol] + H+ [cytosol]. 5-Dehydro-D-gluconate transport via proton symport, reversible (periplasm), encoded by IdnT [STM4482].
- 4-Aminobutanoate [periplasm] + H+ [periplasm] -> 4-Aminobutanoate [cytosol] + H+ [cytosol]. 4-aminobutyrate transport in via proton symport (periplasm), encoded by GabP [STM2793].
- Acetaldehyde [periplasm] <-> Acetaldehyde [cytosol]. Acetaldehyde reversible transport (periplasm), spontaneous (no gene).
- N-Acetylneuraminate [periplasm] + H+ [periplasm] -> N-Acetylneuraminate [cytosol] + H+ [cytosol]. N-acetylneuraminate proton symport (periplasm), encoded by NanT [STM3338].
- O-Acetyl-L-serine [cytosol] -> O-Acetyl-L-serine [periplasm]. O-Acetyl-L-serine export via facilitated transport, encoded by YfiK [STM2645] or YdeD [STM1517].
- Acetate [periplasm] + H+ [periplasm] <-> Acetate [cytosol] + H+ [cytosol]. Acetate reversible transport via proton symport (periplasm), no gene assigned.
- Acetate [periplasm] + Sodium [periplasm] -> Acetate [cytosol] + Sodium [cytosol]. Na+/Acetate symport (periplasm), encoded by YjcG [STM4273].
- Adenine [periplasm] + H+ [periplasm] <-> Adenine [cytosol] + H+ [cytosol]. Adenine transport via proton symport (reversible) (periplasm), encoded by YicE [STM3747].
- Adenosine [periplasm] + H+ [periplasm] -> Adenosine [cytosol] + H+ [cytosol]. Adenosine transport in via proton symport (periplasm), encoded by NupG [STM3113] or NupC [STM2409].
- Adenosine [periplasm] + H+ [periplasm] <-> Adenosine [cytosol] + H+ [cytosol]. Adenosine transport in via proton symport (periplasm), encoded by XapB [STM2421].
- Adenosylcobalamin [periplasm] + ATP [cytosol] + H2O [cytosol] -> Adenosylcobalamin [cytosol] + ADP [cytosol] + H+ [cytosol] + Phosphate [cytosol]. Adenosylcobalamin transport via ABC system (periplasm), encoded by BtuC [STM1340] and BtuD [STM1342] and BtuF [STM0206].
- L-Aspartate [periplasm] + ATP [cytosol] + H2O [cytosol] -> ADP [cytosol] + L-Aspartate [cytosol] + H+ [cytosol] + Phosphate [cytosol]. L-aspartate transport via ABC system (periplasm) (EC 3.6.3.21), encoded by GltI [STM0665] and GltJ [STM0664] and GltK [STM0663] and GltL [STM0662].
- L-Aspartate [periplasm] + 2 H+ [periplasm] -> L-Aspartate [cytosol] + 2 H+ [cytosol]. Aspartate transport via proton symport (2 H) (periplasm), encoded by DctA [STM3614].
- L-Aspartate [periplasm] + H+ [periplasm] -> L-Aspartate [cytosol] + H+ [cytosol]. L-aspartate transport in via proton symport (periplasm), encoded by GltP [STM4283].
- Beta-Alanine [periplasm] + H+ [periplasm] -> Beta-Alanine [cytosol] + H+ [cytosol]. Beta-alanine transport in via proton symport (periplasm), encoded by CycA [STM4398].
- ATP [cytosol] + Cobinamide [periplasm] + H2O [cytosol] -> ADP [cytosol] + Cobinamide [cytosol] + H+ [cytosol] + Phosphate [cytosol]. Cobinamide transport via ABC system (uptake, periplasm) (EC 3.6.3.33), encoded by BtuC [STM1340] and BtuD [STM1342] and BtuF [STM0206].
- ATP [cytosol] + Cob(I)alamin [periplasm] + H2O [cytosol] -> ADP [cytosol] + Cob(I)alamin [cytosol] + H+ [cytosol] + Phosphate [cytosol]. Cob(1)alamin transport via ABC system (periplasm) (EC 3.6.3.33), encoded by BtuC [STM1340] and BtuD [STM1342] and BtuF [STM0206].
- ATP [cytosol] + Cys Gly [periplasm] + H2O [cytosol] -> ADP [cytosol] + Cys Gly [cytosol] + H+ [cytosol] + Phosphate [cytosol]. L-Cysteinylglycine (Cys-Gly) transport via ABC system (periplasm), encoded by DppA [STM3630] and DppB [STM3629] and DppC [STM3628] and DppD [STM3627] and DppF [STM3626].
- ATP [cytosol] + Choline [periplasm] + H2O [cytosol] -> ADP [cytosol] + Choline [cytosol] + H+ [cytosol] + Phosphate [cytosol]. Choline transport via ABC system (periplasm), encoded by YehW [STM2162] and YehX [STM2163] and YehY [STM2164] and YehZ [STM2165].
- CO2 [periplasm] <-> CO2 [cytosol]. CO2 transporter via diffusion (periplasm), spontaneous (no gene).
- ATP [cytosol] + Coprogen [periplasm] + H2O [cytosol] -> ADP [cytosol] + Coprogen [cytosol] + H+ [cytosol] + Phosphate [cytosol]. Coprogen transport via ABC system (periplasm), encoded by FhuB [STM0194] and FhuC [STM0192] and FhuD [STM0193].
- ATP [cytosol] + L-Carnitine [periplasm] + H2O [cytosol] -> ADP [cytosol] + L-Carnitine [cytosol] + H+ [cytosol] + Phosphate [cytosol]. L-carnitine transport via ABC system (periplasm), encoded by ProV [STM2809] and ProW [STM2810] and ProX [STM2811].
- L-Carnitine [periplasm] + H+ [periplasm] <-> L-Carnitine [cytosol] + H+ [cytosol]. L-carnitine outward transport (H+ antiport), encoded by ProP [STM4290].
- L-Carnitine [periplasm] + Gamma-butyrobetaine [cytosol] -> L-Carnitine [cytosol] + Gamma-butyrobetaine [periplasm]. Carnitine/butyrobetaine antiporter (periplasm), encoded by CaiT [STM0074].
- ATP [cytosol] + Crotonobetaine [periplasm] + H2O [cytosol] -> ADP [cytosol] + Crotonobetaine [cytosol] + H+ [cytosol] + Phosphate [cytosol]. Crotonobetaine transport via ABC system (periplasm), encoded by ProV [STM2809] and ProW [STM2810] and ProX [STM2811].
- Crotonobetaine [periplasm] + H+ [periplasm] <-> Crotonobetaine [cytosol] + H+ [cytosol]. Cronobetaine outward transport (H+ antiport), encoded by ProP [STM4290].
- Deoxycytidine [periplasm] + H+ [periplasm] -> Deoxycytidine [cytosol] + H+ [cytosol]. Deoxycytidine transport in via proton symport (periplasm), encoded by NupG [STM3113] or NupC [STM2409].
- Deoxyguanosine [periplasm] + H+ [periplasm] -> Deoxyguanosine [cytosol] + H+ [cytosol]. Deoxyguanosine transport in via proton symport (periplasm), encoded by NupG [STM3113].
- Dihydroxyacetone [periplasm] <-> Dihydroxyacetone [cytosol]. Dihydroxyacetone transport via facilitated diffusion (periplasm), no gene assigned.
- Deoxyinosine [periplasm] + H+ [periplasm] -> Deoxyinosine [cytosol] + H+ [cytosol]. Deoxyinosine transport in via proton symport (periplasm), encoded by NupG [STM3113] or NupC [STM2409].
- Ethanolamine [periplasm] + H+ [periplasm] -> Ethanolamine [cytosol] + H+ [cytosol]. Ethanolamine transport in via proton symport, encoded by EutH [STM2460].
- Ethanol [periplasm] + H+ [periplasm] <-> Ethanol [cytosol] + H+ [cytosol]. Ethanol reversible transport via proton symport (periplasm), no gene assigned.
- Formaldehyde [periplasm] <-> Formaldehyde [cytosol]. Formaldehyde transport via diffusion (periplasm), spontaneous (no gene).
- ATP [cytosol] + Sn-Glycero-3-phosphoethanolamine [periplasm] + H2O [cytosol] -> ADP [cytosol] + Sn-Glycero-3-phosphoethanolamine [cytosol] + H+ [cytosol] + Phosphate [cytosol]. Sn-glycerol-3-phosphoethanolamine transport via ABC system (periplasm), encoded by UgpA [STM3556] and UgpB [STM3557] and UgpC [STM3554] and UgpE [STM3555].
- ATP [cytosol] + Glycerophosphoglycerol [periplasm] + H2O [cytosol] -> ADP [cytosol] + Glycerophosphoglycerol [cytosol] + H+ [cytosol] + Phosphate [cytosol]. Sn-glycerol-3-phosphoglycerol transport via ABC system (periplasm), encoded by UgpA [STM3556] and UgpB [STM3557] and UgpC [STM3554] and UgpE [STM3555].
- ATP [cytosol] + Sn-Glycero-3-phospho-1-inositol [periplasm] + H2O [cytosol] -> ADP [cytosol] + Sn-Glycero-3-phospho-1-inositol [cytosol] + H+ [cytosol] + Phosphate [cytosol]. Sn-glycerol-3-phosphoethanolamine transport via ABC system (periplasm), encoded by UgpA [STM3556] and UgpB [STM3557] and UgpC [STM3554] and UgpE [STM3555].
- ATP [cytosol] + Glycerophosphoserine [periplasm] + H2O [cytosol] -> ADP [cytosol] + Glycerophosphoserine [cytosol] + H+ [cytosol] + Phosphate [cytosol]. Sn-glycerol-3-phosphoserine transport via ABC system (periplasm), encoded by UgpA [STM3556] and UgpB [STM3557] and UgpC [STM3554] and UgpE [STM3555].
- D-Glucose 6-phosphate [periplasm] + 2 Phosphate [cytosol] -> D-Glucose 6-phosphate [cytosol] + 2 Phosphate [periplasm]. Glucose-6-phosphate transport via phosphate antiport (periplasm), encoded by UhpT [STM3787].
- D-Galactonate [periplasm] + H+ [periplasm] -> D-Galactonate [cytosol] + H+ [cytosol]. D-galactonate transport via proton symport (periplasm), encoded by DgoT [STM3827].
- D-Galactarate [periplasm] + H+ [periplasm] <-> D-Galactarate [cytosol] + H+ [cytosol]. D-galactarte transport via proton symport, reversible (periplasm), encoded by GudT [STM2962].
- D-Galacturonate [periplasm] + H+ [periplasm] <-> D-Galacturonate [cytosol] + H+ [cytosol]. D-galacturonate transport via proton symport, reversible (periplasm), encoded by None [STM3134].
- ATP [cytosol] + D-Galactose [periplasm] + H2O [cytosol] -> ADP [cytosol] + D-Galactose [cytosol] + H+ [cytosol] + Phosphate [cytosol]. D-galactose transport via ABC system (periplasm) (EC 3.6.3.17), encoded by MglA [STM2189] and MglB [STM2190] and MglC [STM2188].
- D-Galactose [periplasm] + H+ [periplasm] -> D-Galactose [cytosol] + H+ [cytosol]. D-galactose transport in via proton symport (periplasm), encoded by GalP [STM3091].
- D-Glucosamine 6-phosphate [periplasm] + 2 Phosphate [cytosol] -> D-Glucosamine 6-phosphate [cytosol] + 2 Phosphate [periplasm]. D-Glucosamine 6-phosphate transport via phosphate antiport (periplasm), encoded by UhpT [STM3787].
- D-Gluconate [periplasm] + H+ [periplasm] <-> D-Gluconate [cytosol] + H+ [cytosol]. D-gluconate transport via proton symport, reversible (periplasm), encoded by GntT [STM3512] or IdnT [STM4482] or GntU [STM3541].
- D-Glucarate [periplasm] + H+ [periplasm] <-> D-Glucarate [cytosol] + H+ [cytosol]. D-glucarate transport via proton symport, reversible (periplasm), encoded by GudT [STM2962].
- D-Glucuronate [periplasm] + H+ [periplasm] <-> D-Glucuronate [cytosol] + H+ [cytosol]. D-glucuronate transport via proton symport, reversible (periplasm), encoded by None [STM3134] or KdgT [STM0161].
- ATP [cytosol] + D-Glucose [periplasm] + H2O [cytosol] -> ADP [cytosol] + D-Glucose [cytosol] + H+ [cytosol] + Phosphate [cytosol]. D-glucose transport via ABC system (periplasm) (EC 3.6.3.17), encoded by MglA [STM2189] and MglB [STM2190] and MglC [STM2188].
- D-Glucose [periplasm] + H+ [periplasm] -> D-Glucose [cytosol] + H+ [cytosol]. D-glucose transport in via proton symport (periplasm), encoded by GalP [STM3091].
- ATP [cytosol] + L-Glutamine [periplasm] + H2O [cytosol] -> ADP [cytosol] + L-Glutamine [cytosol] + H+ [cytosol] + Phosphate [cytosol]. L-glutamine transport via ABC system (periplasm) (EC 3.6.3.21), encoded by GlnH [STM0830] and GlnP [STM0829] and GlnQ [STM0828].
- ATP [cytosol] + L-Glutamate [periplasm] + H2O [cytosol] -> ADP [cytosol] + L-Glutamate [cytosol] + H+ [cytosol] + Phosphate [cytosol]. L-glutamate transport via ABC system (periplasm) (EC 3.6.3.21), encoded by GltI [STM0665] and GltJ [STM0664] and GltK [STM0663] and GltL [STM0662].
- L-Glutamate [periplasm] + H+ [periplasm] <-> L-Glutamate [cytosol] + H+ [cytosol]. L-glutamate transport via proton symport, reversible (periplasm), encoded by GltP [STM4283].
- L-Glutamate [periplasm] + Sodium [periplasm] -> L-Glutamate [cytosol] + Sodium [cytosol]. Na+/glutamate symport (periplasm), encoded by GltS [STM3746].
- D-Glyceraldehyde [periplasm] <-> D-Glyceraldehyde [cytosol]. Glyceraldehyde facilitated diffusion (periplasm), encoded by GlpF [STM4087].
- ATP [cytosol] + Glycine betaine [periplasm] + H2O [cytosol] -> ADP [cytosol] + Glycine betaine [cytosol] + H+ [cytosol] + Phosphate [cytosol]. Glycine betaine transport via ABC system (periplasm), encoded by YehW [STM2162] and YehX [STM2163] and YehY [STM2164] and YehZ [STM2165].
- Glycine betaine [periplasm] + H+ [periplasm] <-> Glycine betaine [cytosol] + H+ [cytosol]. Glycine betaine transport via proton symport (periplasm), encoded by ProP [STM4290].
- ATP [cytosol] + Glycerol 3-phosphate [periplasm] + H2O [cytosol] -> ADP [cytosol] + Glycerol 3-phosphate [cytosol] + H+ [cytosol] + Phosphate [cytosol]. Sn-Glycerol 3-phosphate transport via ABC system (periplasm) (EC 3.6.3.20), encoded by UgpA [STM3556] and UgpB [STM3557] and UgpC [STM3554] and UgpE [STM3555].
- Glycerol 3-phosphate [periplasm] + Phosphate [cytosol] -> Glycerol 3-phosphate [cytosol] + Phosphate [periplasm]. Glycerol-3-phosphate : phosphate antiporter (periplasm), encoded by GlpT [STM2283].
- (R)-Glycerate [periplasm] + H+ [periplasm] <-> (R)-Glycerate [cytosol] + H+ [cytosol]. D-glycerate transport via proton symport, reversible (periplasm), encoded by GudT [STM2962].
- Glycolate [periplasm] + H+ [periplasm] <-> Glycolate [cytosol] + H+ [cytosol]. Glycolate transport via proton symport, reversible (periplasm), encoded by LldP [STM3692].
- Glycolate [periplasm] + Sodium [periplasm] -> Glycolate [cytosol] + Sodium [cytosol]. Glycolate transport via sodium symport (periplasm), encoded by YjcG [STM4273].
- Glycerol [cytosol] <-> Glycerol [periplasm]. Glycerol transport via channel (periplasm), encoded by GlpF [STM4087] (can also be spontaneous).
- Glycine [periplasm] + H+ [periplasm] -> Glycine [cytosol] + H+ [cytosol]. Glycine transport in via proton symport (periplasm), encoded by CycA [STM4398].
- Guanosine [periplasm] + H+ [periplasm] -> Guanosine [cytosol] + H+ [cytosol]. Guanosine transport in via proton symport (periplasm), encoded by NupG [STM3113].
- Guanine [periplasm] + H+ [periplasm] -> Guanine [cytosol] + H+ [cytosol]. Guanine transport in via proton symport (periplasm), encoded by YicE [STM3747].
- Guanine [periplasm] <-> Guanine [cytosol]. Guanine transport via diffusion (periplasm), no gene assigned.
- H2O [periplasm] <-> H2O [cytosol]. H2O transport via diffusion (periplasm), spontaneous (no gene).
- Hydrogen sulfide [cytosol] -> Hydrogen sulfide [periplasm]. H2s transport (periplasm), spontaneous (no gene).
- Hydrogen [periplasm] <-> Hydrogen [cytosol]. Hydrogen transport diffusion (periplasm), spontaneous (no gene).
- ATP [cytosol] + H2O [cytosol] + L-Histidine [periplasm] -> ADP [cytosol] + H+ [cytosol] + L-Histidine [cytosol] + Phosphate [cytosol]. L-histidine transport via ABC system (periplasm) (EC 3.6.3.21), encoded by HisJ [STM2354] and HisM [STM2352] and HisP [STM2351] and HisQ [STM2353].
- H+ [periplasm] + L-Histidine [periplasm] <-> H+ [cytosol] + L-Histidine [cytosol]. L-histidine reversible transport via proton symport (periplasm), encoded by AroP [STM0150].
- H+ [periplasm] + L-Homoserine [cytosol] -> H+ [cytosol] + L-Homoserine [periplasm]. L-homoserineserine efflux via proton symport, encoded by YbiF [STM0832] or RthB [STM3960].
- Hypoxanthine [periplasm] <-> Hypoxanthine [cytosol]. Hypoxanthine transport (periplasm), no gene assigned.
- H+ [periplasm] + L-Idonate [periplasm] <-> H+ [cytosol] + L-Idonate [cytosol]. L-idonate transport via proton symport, reversible (periplasm) (EC 3.6.3), encoded by IdnT [STM4482].
- ATP [cytosol] + H2O [cytosol] + L-Isoleucine [periplasm] -> ADP [cytosol] + H+ [cytosol] + L-Isoleucine [cytosol] + Phosphate [cytosol]. L-isoleucine transport via ABC system (periplasm), encoded by LivF [STM3560] and LivG [STM3561] and LivH [STM3563] and LivJ [STM3567] and LivM [STM3562].
- H+ [periplasm] + L-Isoleucine [periplasm] <-> H+ [cytosol] + L-Isoleucine [cytosol]. L-isoleucine reversible transport via proton symport (periplasm), encoded by BrnQ [STM0399].
- H+ [periplasm] + Inosine [periplasm] -> H+ [cytosol] + Inosine [cytosol]. Inosine transport in via proton symport (periplasm), encoded by NupG [STM3113] or NupC [STM2409].
- H+ [periplasm] + Inosine [periplasm] <-> H+ [cytosol] + Inosine [cytosol]. Inosine transport in via proton symport (periplasm), encoded by XapB [STM2421].
- ATP [cytosol] + H2O [cytosol] + KDO(2)-lipid IV(A) [cytosol] -> ADP [cytosol] + H+ [cytosol] + KDO(2)-lipid IV(A) [periplasm] + Phosphate [cytosol]. KDO(2)-lipid IV A transport via ABC system (periplasm), encoded by MsbA [STM0984].
- ATP [cytosol] + H2O [cytosol] + L-Leucine [periplasm] -> ADP [cytosol] + H+ [cytosol] + L-Leucine [cytosol] + Phosphate [cytosol]. L-leucine transport via ABC system (periplasm), encoded by (LivF [STM3560] and LivG [STM3561] and LivH [STM3563] and LivJ [STM3567] and LivM [STM3562]) or (LivF [STM3560] and LivG [STM3561] and LivH [STM3563] and LivK [STM3564] and LivM [STM3562]).
- H+ [periplasm] + L-Leucine [periplasm] <-> H+ [cytosol] + L-Leucine [cytosol]. L-leucine reversible transport via proton symport (periplasm), encoded by BrnQ [STM0399].
- L-Leucine [periplasm] + Sodium [periplasm] <-> L-Leucine [cytosol] + Sodium [cytosol]. L-leucine transport in via sodium symport, encoded by BrnQ [STM0399].
- H+ [periplasm] + L-Lyxose [periplasm] -> H+ [cytosol] + L-Lyxose [cytosol]. L-Lyxose transport via proton symport (periplasm), encoded by RhaT [STM4050].
- H+ [periplasm] + L-Lactate [periplasm] <-> H+ [cytosol] + L-Lactate [cytosol]. L-lactate reversible transport via proton symport (periplasm), encoded by LldP [STM3692].
- 2 H+ [periplasm] + D-Malate [periplasm] -> 2 H+ [cytosol] + D-Malate [cytosol]. D-Malate transport via proton symport (2 H) (periplasm), encoded by DctA [STM3614].
- ATP [cytosol] + H2O [cytosol] + Maltohexaose [periplasm] -> ADP [cytosol] + H+ [cytosol] + Maltohexaose [cytosol] + Phosphate [cytosol]. Maltohexaose transport via ABC system (periplasm), encoded by MalE [STM4229] and MalF [STM4228] and MalG [STM4227] and MalK [STM4230].
- ATP [cytosol] + H2O [cytosol] + Maltopentaose [periplasm] -> ADP [cytosol] + H+ [cytosol] + Maltopentaose [cytosol] + Phosphate [cytosol]. Maltopentaose transport via ABC system (periplasm), encoded by MalE [STM4229] and MalF [STM4228] and MalG [STM4227] and MalK [STM4230].
- ATP [cytosol] + H2O [cytosol] + Maltotriose [periplasm] -> ADP [cytosol] + H+ [cytosol] + Maltotriose [cytosol] + Phosphate [cytosol]. Maltotriose transport via ABC system (periplasm) (EC 3.6.3), encoded by MalE [STM4229] and MalF [STM4228] and MalG [STM4227] and MalK [STM4230].
- ATP [cytosol] + H2O [cytosol] + Maltotetraose [periplasm] -> ADP [cytosol] + H+ [cytosol] + Maltotetraose [cytosol] + Phosphate [cytosol]. Maltotetraose transport via ABC system (periplasm) (EC 3.6.3), encoded by MalE [STM4229] and MalF [STM4228] and MalG [STM4227] and MalK [STM4230].
- ATP [cytosol] + H2O [cytosol] + Maltose [periplasm] -> ADP [cytosol] + H+ [cytosol] + Maltose [cytosol] + Phosphate [cytosol]. Maltose transport via ABC system (periplasm) (EC 3.6.3.19), encoded by MalE [STM4229] and MalF [STM4228] and MalG [STM4227] and MalK [STM4230].
- 2 H+ [periplasm] + L-Malate [periplasm] -> 2 H+ [cytosol] + L-Malate [cytosol]. Malate transport via proton symport (2 H) (periplasm), encoded by DctA [STM3614].
- D-Mannose 6-phosphate [periplasm] + 2 Phosphate [cytosol] -> D-Mannose 6-phosphate [cytosol] + 2 Phosphate [periplasm]. Mannose-6-phosphate transport via phosphate antiport (periplasm), encoded by UhpT [STM3787].
- ATP [cytosol] + H2O [cytosol] + D-Methionine [periplasm] -> ADP [cytosol] + H+ [cytosol] + D-Methionine [cytosol] + Phosphate [cytosol]. D-methionine transport via ABC system (periplasm), encoded by YaeE [STM0246] and Abc [STM0247] and YaeC [STM0245].
- ATP [cytosol] + H2O [cytosol] + L-Methionine Sulfoxide [periplasm] -> ADP [cytosol] + H+ [cytosol] + L-Methionine Sulfoxide [cytosol] + Phosphate [cytosol]. L-methionine S-oxide transport via ABC system (periplasm), no gene assigned.
- ATP [cytosol] + H2O [cytosol] + L-methionine-R-sulfoxide [periplasm] -> ADP [cytosol] + H+ [cytosol] + L-methionine-R-sulfoxide [cytosol] + Phosphate [cytosol]. L-methionine R-oxide transport via ABC system (periplasm), no gene assigned.
- ATP [cytosol] + H2O [cytosol] + L-Methionine [periplasm] -> ADP [cytosol] + H+ [cytosol] + L-Methionine [cytosol] + Phosphate [cytosol]. L-methionine transport via ABC system (periplasm), encoded by YaeE [STM0246] and Abc [STM0247] and YaeC [STM0245].
- H+ [periplasm] + Manganese [periplasm] -> H+ [cytosol] + Manganese [cytosol]. Manganese (Mn+2) transport in via proton symport (periplasm), encoded by MntH [STM2408].
- Nicotinate [periplasm] -> Nicotinate [cytosol]. Nicotinic acid uptake (periplasm), no gene assigned.
- NMN [periplasm] -> NMN [cytosol]. NMN permease (periplasm), encoded by PnuC [STM0757].
- H2O [cytosol] + NMN [periplasm] -> H+ [cytosol] + Nicotinamide [cytosol] + Alpha-D-Ribose 5-phosphate [cytosol]. NMN transport via NMN glycohydrolase (periplasm) (EC 3.2.2.14), no gene assigned.
- 2 H+ [periplasm] + Orotate [periplasm] -> 2 H+ [cytosol] + Orotate [cytosol]. Orotate transport via proton symport (2 H) (periplasm), encoded by DctA [STM3614].
- 2 H+ [periplasm] + Oxaloacetate [periplasm] -> 2 H+ [cytosol] + Oxaloacetate [cytosol]. Oxaloacetate transport via proton symport 2 H  periplasm, encoded by DctA [STM3614].
- ATP [cytosol] + H2O [cytosol] + 1,2-didodecanoyl-sn-glycerol 3-phosphate [cytosol] -> ADP [cytosol] + H+ [cytosol] + 1,2-didodecanoyl-sn-glycerol 3-phosphate [periplasm] + Phosphate [cytosol]. Phosphatidate transport via ABC system (n-C12:0, periplasm), encoded by MsbA [STM0984].
- ATP [cytosol] + H2O [cytosol] + 1,2-ditetradecanoyl-sn-glycerol 3-phosphate [cytosol] -> ADP [cytosol] + H+ [cytosol] + 1,2-ditetradecanoyl-sn-glycerol 3-phosphate [periplasm] + Phosphate [cytosol]. Phosphatidate transport via ABC system (n-C14:0, periplasm), encoded by MsbA [STM0984].
- ATP [cytosol] + H2O [cytosol] + 1,2-ditetradec-7-enoyl-sn-glycerol 3-phosphate [cytosol] -> ADP [cytosol] + H+ [cytosol] + 1,2-ditetradec-7-enoyl-sn-glycerol 3-phosphate [periplasm] + Phosphate [cytosol]. Phosphatidate transport via ABC system (n-C14:1, periplasm), encoded by MsbA [STM0984].
- ATP [cytosol] + H2O [cytosol] + 1,2-dihexadecanoyl-sn-glycerol 3-phosphate [cytosol] -> ADP [cytosol] + H+ [cytosol] + 1,2-dihexadecanoyl-sn-glycerol 3-phosphate [periplasm] + Phosphate [cytosol]. Phosphatidate transport via ABC system (n-C16:0, periplasm), encoded by MsbA [STM0984].
- ATP [cytosol] + H2O [cytosol] + 1,2-dihexadec-9-enoyl-sn-glycerol 3-phosphate [cytosol] -> ADP [cytosol] + H+ [cytosol] + 1,2-dihexadec-9-enoyl-sn-glycerol 3-phosphate [periplasm] + Phosphate [cytosol]. Phosphatidate transport via ABC system (n-C16:1, periplasm), encoded by MsbA [STM0984].
- ATP [cytosol] + H2O [cytosol] + 1,2-dioctadecanoyl-sn-glycerol 3-phosphate [cytosol] -> ADP [cytosol] + H+ [cytosol] + 1,2-dioctadecanoyl-sn-glycerol 3-phosphate [periplasm] + Phosphate [cytosol]. Phosphatidate transport via ABC system (n-C18:0, periplasm), encoded by MsbA [STM0984].
- ATP [cytosol] + H2O [cytosol] + 1,2-dioctadec-11-enoyl-sn-glycerol 3-phosphate [cytosol] -> ADP [cytosol] + H+ [cytosol] + 1,2-dioctadec-11-enoyl-sn-glycerol 3-phosphate [periplasm] + Phosphate [cytosol]. Phosphatidate transport via ABC system (n-C18:1, periplasm), encoded by MsbA [STM0984].
- H+ [periplasm] + Phenylacetaldehyde [periplasm] <-> H+ [cytosol] + Phenylacetaldehyde [cytosol]. Phenylacetaldehyde reversible transport via proton symport (periplasm), no gene assigned.
- ATP [cytosol] + H2O [cytosol] + Phosphatidylethanolamine (didodecanoyl, n-C12:0) [cytosol] -> ADP [cytosol] + H+ [cytosol] + Phosphatidylethanolamine (didodecanoyl, n-C12:0) [periplasm] + Phosphate [cytosol]. Phosphatidylethanolamine transport via ABC system (n-C12:0, periplasm), encoded by MsbA [STM0984].
- ATP [cytosol] + H2O [cytosol] + Phosphatidylethanolamine (ditetradecanoyl, n-C14:0) [cytosol] -> ADP [cytosol] + H+ [cytosol] + Phosphatidylethanolamine (ditetradecanoyl, n-C14:0) [periplasm] + Phosphate [cytosol]. Phosphatidylethanolamine transport via ABC system (n-C14:0, periplasm), encoded by MsbA [STM0984].
- ATP [cytosol] + H2O [cytosol] + Phosphatidylethanolamine (ditetradec-7-enoyl, n-C14:1) [cytosol] -> ADP [cytosol] + H+ [cytosol] + Phosphatidylethanolamine (ditetradec-7-enoyl, n-C14:1) [periplasm] + Phosphate [cytosol]. Phosphatidylethanolamine transport via ABC system (n-C14:1, periplasm), encoded by MsbA [STM0984].
- ATP [cytosol] + H2O [cytosol] + Phosphatidylethanolamine (dihexadecanoyl, n-C16:0) [cytosol] -> ADP [cytosol] + H+ [cytosol] + Phosphatidylethanolamine (dihexadecanoyl, n-C16:0) [periplasm] + Phosphate [cytosol]. Phosphatidylethanolamine transport via ABC system (n-C16:0, periplasm), encoded by MsbA [STM0984].
- ATP [cytosol] + H2O [cytosol] + Phosphatidylethanolamine (dihexadec-9enoyl, n-C16:1) [cytosol] -> ADP [cytosol] + H+ [cytosol] + Phosphatidylethanolamine (dihexadec-9enoyl, n-C16:1) [periplasm] + Phosphate [cytosol]. Phosphatidylethanolamine transport via ABC system (n-C16:1, periplasm), encoded by MsbA [STM0984].
- ATP [cytosol] + H2O [cytosol] + Phosphatidylethanolamine (dioctadecanoyl, n-C18:0) [cytosol] -> ADP [cytosol] + H+ [cytosol] + Phosphatidylethanolamine (dioctadecanoyl, n-C18:0) [periplasm] + Phosphate [cytosol]. Phosphatidylethanolamine transport via ABC system (n-C18:0, periplasm), encoded by MsbA [STM0984].
- ATP [cytosol] + H2O [cytosol] + Phosphatidylethanolamine (dioctadec-11-enoyl, n-C18:1) [cytosol] -> ADP [cytosol] + H+ [cytosol] + Phosphatidylethanolamine (dioctadec-11-enoyl, n-C18:1) [periplasm] + Phosphate [cytosol]. Phosphatidylethanolamine transport via ABC system (n-C18:1, periplasm), encoded by MsbA [STM0984].
- ATP [cytosol] + H2O [cytosol] + Phosphatidylglycerol (didodecanoyl, n-C12:0) [cytosol] -> ADP [cytosol] + H+ [cytosol] + Phosphatidylglycerol (didodecanoyl, n-C12:0) [periplasm] + Phosphate [cytosol]. Phosphatidylglycerol transport via ABC system (n-C12:0, periplasm), encoded by MsbA [STM0984].
- ATP [cytosol] + H2O [cytosol] + Phosphatidylglycerol (ditetradecanoyl, n-C14:0) [cytosol] -> ADP [cytosol] + H+ [cytosol] + Phosphatidylglycerol (ditetradecanoyl, n-C14:0) [periplasm] + Phosphate [cytosol]. Phosphatidylglycerol transport via ABC system (n-C14:0, periplasm), encoded by MsbA [STM0984].
- ATP [cytosol] + H2O [cytosol] + Phosphatidylglycerol (ditetradec-7-enoyl, n-C14:1) [cytosol] -> ADP [cytosol] + H+ [cytosol] + Phosphatidylglycerol (ditetradec-7-enoyl, n-C14:1) [periplasm] + Phosphate [cytosol]. Phosphatidylglycerol transport via ABC system (n-C14:1, periplasm), encoded by MsbA [STM0984].
- ATP [cytosol] + H2O [cytosol] + Phosphatidylglycerol (dihexadecanoyl, n-C16:0) [cytosol] -> ADP [cytosol] + H+ [cytosol] + Phosphatidylglycerol (dihexadecanoyl, n-C16:0) [periplasm] + Phosphate [cytosol]. Phosphatidylglycerol transport via ABC system (n-C16:0, periplasm), encoded by MsbA [STM0984].
- ATP [cytosol] + H2O [cytosol] + Phosphatidylglycerol (dihexadec-9-enoyl, n-C16:1) [cytosol] -> ADP [cytosol] + H+ [cytosol] + Phosphatidylglycerol (dihexadec-9-enoyl, n-C16:1) [periplasm] + Phosphate [cytosol]. Phosphatidylglycerol transport via ABC system (n-C16:1, periplasm), encoded by MsbA [STM0984].
- ATP [cytosol] + H2O [cytosol] + Phosphatidylglycerol (dioctadecanoyl, n-C18:0) [cytosol] -> ADP [cytosol] + H+ [cytosol] + Phosphatidylglycerol (dioctadecanoyl, n-C18:0) [periplasm] + Phosphate [cytosol]. Phosphatidylglycerol transport via ABC system (n-C18:0, periplasm), encoded by MsbA [STM0984].
- ATP [cytosol] + H2O [cytosol] + Phosphatidylglycerol (dioctadec-11-enoyl, n-C18:1) [cytosol] -> ADP [cytosol] + H+ [cytosol] + Phosphatidylglycerol (dioctadec-11-enoyl, n-C18:1) [periplasm] + Phosphate [cytosol]. Phosphatidylglycerol transport via ABC system (n-C18:1, periplasm), encoded by MsbA [STM0984].
- ATP [cytosol] + H2O [cytosol] + Phosphatidylglycerophosphate (didodecanoyl, n-C12:0) [cytosol] -> ADP [cytosol] + H+ [cytosol] + Phosphatidylglycerophosphate (didodecanoyl, n-C12:0) [periplasm] + Phosphate [cytosol]. Phosphatidylglycerophosphate transport via ABC system (n-C12:0, periplasm), encoded by MsbA [STM0984].
- ATP [cytosol] + H2O [cytosol] + Phosphatidylglycerophosphate (ditetradecanoyl, n-C14:0) [cytosol] -> ADP [cytosol] + H+ [cytosol] + Phosphatidylglycerophosphate (ditetradecanoyl, n-C14:0) [periplasm] + Phosphate [cytosol]. Phosphatidylglycerophosphate transport via ABC system (n-C14:0, periplasm), encoded by MsbA [STM0984].
- ATP [cytosol] + H2O [cytosol] + Phosphatidylglycerophosphate (ditetradec-7-enoyl, n-C14:1) [cytosol] -> ADP [cytosol] + H+ [cytosol] + Phosphatidylglycerophosphate (ditetradec-7-enoyl, n-C14:1) [periplasm] + Phosphate [cytosol]. Phosphatidylglycerophosphate transport via ABC system (n-C14:1, periplasm), encoded by MsbA [STM0984].
- ATP [cytosol] + H2O [cytosol] + Phosphatidylglycerophosphate (dihexadecanoyl, n-C16:0) [cytosol] -> ADP [cytosol] + H+ [cytosol] + Phosphatidylglycerophosphate (dihexadecanoyl, n-C16:0) [periplasm] + Phosphate [cytosol]. Phosphatidylglycerophosphate transport via ABC system (n-C16:0, periplasm), encoded by MsbA [STM0984].
- ATP [cytosol] + H2O [cytosol] + Phosphatidylglycerophosphate (dihexadec-9-enoyl, n-C16:1) [cytosol] -> ADP [cytosol] + H+ [cytosol] + Phosphatidylglycerophosphate (dihexadec-9-enoyl, n-C16:1) [periplasm] + Phosphate [cytosol]. Phosphatidylglycerophosphate transport via ABC system (n-C16:1, periplasm), encoded by MsbA [STM0984].
- ATP [cytosol] + H2O [cytosol] + Phosphatidylglycerophosphate (dioctadecanoyl, n-C18:0) [cytosol] -> ADP [cytosol] + H+ [cytosol] + Phosphatidylglycerophosphate (dioctadecanoyl, n-C18:0) [periplasm] + Phosphate [cytosol]. Phosphatidylglycerophosphate transport via ABC system (n-C18:0, periplasm), encoded by MsbA [STM0984].
- ATP [cytosol] + H2O [cytosol] + Phosphatidylglycerophosphate (dioctadec-11-enoyl, n-C18:1) [cytosol] -> ADP [cytosol] + H+ [cytosol] + Phosphatidylglycerophosphate (dioctadec-11-enoyl, n-C18:1) [periplasm] + Phosphate [cytosol]. Phosphatidylglycerophosphate transport via ABC system (n-C18:1, periplasm), encoded by MsbA [STM0984].
- ATP [cytosol] + H2O [cytosol] + Protoheme [cytosol] -> ADP [cytosol] + H+ [cytosol] + Protoheme [periplasm] + Phosphate [cytosol]. Protoheme transport via ABC system (periplasm) (EC 3.6.3.41), encoded by CcmA [STM2254] and CcmB [STM2253] and CcmC [STM2252].
- H+ [periplasm] + L-Phenylalanine [periplasm] <-> H+ [cytosol] + L-Phenylalanine [cytosol]. L-phenylalanine reversible transport via proton symport (periplasm), encoded by PheP [STM0568] or AroP [STM0150].
- Sodium [periplasm] + (R)-Pantothenate [periplasm] -> Sodium [cytosol] + (R)-Pantothenate [cytosol]. Pantothenate sodium symporter (periplasm), encoded by PanF [STM3382].
- Propanal [cytosol] <-> Propanal [periplasm]. Propanal transport via channel (periplasm), no gene assigned.
- Sodium [periplasm] + Propionate (n-C3:0) [periplasm] -> Sodium [cytosol] + Propionate (n-C3:0) [cytosol]. Na+/Propionate symporter (periplasm), encoded by PutP [STM1125].
- H+ [periplasm] + Phenylpropanoate [periplasm] <-> H+ [cytosol] + Phenylpropanoate [cytosol]. 3-phenylpropionate transport via proton symport, reversible (periplasm), encoded by HcaT [STM2554].
- ATP [cytosol] + H2O [cytosol] + L-Prolinylglycine [periplasm] -> ADP [cytosol] + H+ [cytosol] + Phosphate [cytosol] + L-Prolinylglycine [cytosol]. L-Prolinylglycine (Pro-Gly) transport via ABC system (periplasm), encoded by DppA [STM3630] and DppB [STM3629] and DppC [STM3628] and DppD [STM3627] and DppF [STM3626].
- ATP [cytosol] + H2O [cytosol] + L-Proline [periplasm] -> ADP [cytosol] + H+ [cytosol] + Phosphate [cytosol] + L-Proline [cytosol]. L-proline transport via ABC system (periplasm), encoded by ProV [STM2809] and ProW [STM2810] and ProX [STM2811].
- Sodium [periplasm] + L-Proline [periplasm] -> Sodium [cytosol] + L-Proline [cytosol]. Na+/Proline-L symporter (periplasm), encoded by PutP [STM1125].
- ATP [cytosol] + H2O [cytosol] + Putrescine [periplasm] -> ADP [cytosol] + H+ [cytosol] + Phosphate [cytosol] + Putrescine [cytosol]. Putrescine transport via ABC system (periplasm) (EC 3.6.3.31), encoded by (PotF [STM0877] and PotG [STM0878] and PotH [STM0879] and PotI [STM0880]) or (PotA [STM1226] and PotB [STM1225] and PotC [STM1223] and PotD [STM1222]).
- Ornithine [cytosol] + Putrescine [periplasm] <-> Ornithine [periplasm] + Putrescine [cytosol]. Putrescine/ornithine antiporter (periplasm), encoded by PotE [STM0700].
- ATP [cytosol] + H2O [cytosol] + Ornithine [periplasm] -> ADP [cytosol] + H+ [cytosol] + Ornithine [cytosol] + Phosphate [cytosol]. Ornithine transport via ABC system (periplasm) (EC 3.6.3.21), encoded by ArgT [STM2355] and HisM [STM2352] and HisP [STM2351] and HisQ [STM2353].
- L-Arginine [periplasm] + Ornithine [cytosol] <-> L-Arginine [cytosol] + Ornithine [periplasm]. Arginine/ornithine antiporter (periplasm), encoded by YdgI [STM1477].
- Agmatine [cytosol] + L-Arginine [periplasm] <-> Agmatine [periplasm] + L-Arginine [cytosol]. Arginine/agmatine antiport (periplasm), encoded by YjdE [STM4294].
- L-Arginine [cytosol] + H+ [periplasm] -> L-Arginine [periplasm] + H+ [cytosol]. L-arginine transport out via proton antiport (cytoplasm to periplasm), encoded by YggA [STM3066].
- L-Arginine [periplasm] + ATP [cytosol] + H2O [cytosol] -> ADP [cytosol] + L-Arginine [cytosol] + H+ [cytosol] + Phosphate [cytosol]. L-arginine transport via ABC system (periplasm) (EC 3.6.3.21), encoded by (ArgT [STM2355] and HisM [STM2352] and HisP [STM2351] and HisQ [STM2353]) or (ArtJ [STM0887] and ArtM [STM0888] and ArtP [STM0891] and ArtQ [STM0889]).
- H+ [periplasm] + Putrescine [periplasm] -> H+ [cytosol] + Putrescine [cytosol]. Putrescine transport in via proton symport, encoded by PotE [STM0700].
- H+ [periplasm] + Pyruvate [periplasm] <-> H+ [cytosol] + Pyruvate [cytosol]. Pyruvate reversible transport via proton symport (periplasm), no gene assigned.
- ATP [cytosol] + H2O [cytosol] + D-Ribose [periplasm] -> ADP [cytosol] + H+ [cytosol] + Phosphate [cytosol] + D-Ribose [cytosol]. D-ribose transport via ABC system (periplasm) (EC 3.6.3.17), encoded by RbsA [STM3882] and RbsB [STM3884] and RbsC [STM3883] and RbsD [STM3881].
- H+ [periplasm] + L-Rhamnose [periplasm] -> H+ [cytosol] + L-Rhamnose [cytosol]. L-rhamnose transport via proton symport (periplasm), encoded by RhaT [STM4050].
- H+ [periplasm] + L-Serine [periplasm] <-> H+ [cytosol] + L-Serine [cytosol]. L-serine reversible transport via proton symport (periplasm), encoded by SdaC [STM2970] or TdcC [STM3243].
- Sodium [periplasm] + L-Serine [periplasm] -> Sodium [cytosol] + L-Serine [cytosol]. L-serine via sodium symport (periplasm), encoded by YgjU [STM3225].
- ATP [cytosol] + H2O [cytosol] + Spermidine [periplasm] -> ADP [cytosol] + H+ [cytosol] + Phosphate [cytosol] + Spermidine [cytosol]. Spermidine transport via ABC system (periplasm) (EC 3.6.3.31), encoded by PotA [STM1226] and PotB [STM1225] and PotC [STM1223] and PotD [STM1222].
- Protein disulfide isomerase II (oxidized) [periplasm] + Fused thiol:disulfide interchange protein (reduced) [cytosol] -> Protein disulfide isomerase II (reduced) [periplasm] + Fused thiol:disulfide interchange protein (oxidized) [cytosol]. Thiol:disulfide reductase (DsbC), encoded by DsbC [STM3043] and DsbD [STM4323].